Neto1 (MGI:MGI:2180216)
GO-CAM causal activity model. Organism: Mus musculus.

Annotated activities:
- Neto1 has ionotropic glutamate receptor binding; input Grik4; occurs in brain [physical interaction: PMID 21734292]
- Neto1 has ionotropic glutamate receptor binding; input Grik1; occurs in brain [physical interaction: PMID 21734292]
- Neto1 has ionotropic glutamate receptor binding; input Grik2; occurs in brain [physical interaction: PMID 21734292]
- Neto1 has ionotropic glutamate receptor binding; input Grin1; occurs in brain [physical interaction: PMID 21734292]
- Neto1 acts causally upstream of or within positive regulation of excitatory postsynaptic potential (occurs in hippocampus) [mutant phenotype: PMID 21734292]
- Neto1 acts causally upstream of or within receptor localization to synapse (primary input Grik2; primary input Grik1) [mutant phenotype: PMID 21734292]
Other statements:
- Neto1 (located in postsynaptic density (part of brain)) [direct assay: PMID 21734292]
- Neto1 (located in synapse) [direct assay: PMID 21734292]